Protein: WIZ (WIZ zinc finger)
Species: Homo sapiens
Database: PhosphoSitePlus regulatory sites
Protein type: C2H2-type zinc finger protein
UniProt: O95785

Modified sites with a known effect (2):
- K967 monomethylation: PAVNKAIkSPPGFSA | function: molecular association, regulation | protein binding: L3MBTL iso4 (induced) | PMID 23583077
- K967 dimethylation: PAVNKAIkSPPGFSA | function: molecular association, regulation | protein binding: L3MBTL iso4 (induced) | PMID 23583077
